PRX (periaxin)
Signalling relations curated in SPIKE. Organism: Homo sapiens.

- Interacts with: SLK [PMID 17474147]; AHSA1 [PMID 17474147]; MTTP [PMID 17474147]; NCK1 [PMID 17474147]; ABL1 [PMID 17474147]; CRK [PMID 17474147]; FYN [PMID 17474147]